Reaction: an L-selenocysteinyl-[tRNAsec] + 2 phosphate = selenophosphate + an O-phospho-L-seryl-[tRNACys] + H2O
Not balanced or not checked.
Compounds:
- an L-selenocysteinyl-[tRNAsec] (MNXM10919; metacycM:Charged-SEC-tRNAs), C31H40N12O22P3Se*, charge -2, SMILES [*]OP(=O)([O-])OC[C@H]1O[C@@H](N2C=CC(N)=NC2=O)[C@H](O)[C@@H]1OP(=O)([O-])OC[C@H]1O[C@@H](N2C=CC(N)=NC2=O)[C@H](O)[C@@H]1OP(=O)([O-])OC[C@H]1O[C@@H](N2C=NC3=C(N)N=CN=C32)[C@H](OC(=O)[C@@H]([NH3+])C[SeH])[C@@H]1O
- phosphate (MNXM9; chebi:43474), HO4P, charge -2, SMILES [H]OP(=O)([O-])[O-]
- selenophosphate (MNXM1339; chebi:16144), O3PSe, charge -3, SMILES [O-]P([O-])([O-])=[Se]
- an O-phospho-L-seryl-[tRNACys] (MNXM727312; metacycM:L-SEP-tRNACys), C31H39N12O26P4*, charge -4, SMILES [*]OP(=O)([O-])OC[C@H]1O[C@@H](N2C=CC(N)=NC2=O)[C@H](O)[C@@H]1OP(=O)([O-])OC[C@H]1O[C@@H](N2C=CC(N)=NC2=O)[C@H](O)[C@@H]1OP(=O)([O-])OC[C@H]1O[C@@H](N2C=NC3=C(N)N=CN=C32)[C@H](OC(=O)[C@@H]([NH3+])COP(=O)([O-])[O-])[C@@H]1O
- H2O (WATER; mnx:WATER), H2O, charge 0, SMILES [H]O[H]

The same reaction in each source database:
- MetaCyc: an O-phospho-L-seryl-[tRNASec] + selenophosphate + H2O => an L-selenocysteinyl-[tRNAsec] + 2 phosphate

Names: O-phospho-L-seryl-tRNA(Sec):L-selenocysteinyl-tRNA synthase
EC numbers: 2.9.1.2 (O-phospho-L-seryl-tRNA(Sec):L-selenocysteinyl-tRNA synthase)
Source identifiers: MetaCyc RXN-10039
MetaNetX MNXR116284
